Type: synthetic organic

Targets:
- S1P1 receptor [S1PR1] (antagonist; pKi 7.9; human; PMID 15590668)
- S1P3 receptor [S1PR3] (antagonist; pKi 5.9; human; PMID 15590668)

Ligand: VPC23019